SMG1: innate immunity interactions
Curated in InnateDB. Organism: Homo sapiens.

Complex of 3 interactors (physical association). anti bait coimmunoprecipitation, epithelial cell, cervical cancer cell line, PMID 19417104
Complex of 4 interactors (physical association). anti bait coimmunoprecipitation, epithelial cell, cervical cancer cell line, PMID 19417104
Complex of 6 interactors (physical association). anti bait coimmunoprecipitation, epithelial cell, cervical cancer cell line, PMID 19417104
Complex of 9 interactors (physical association). anti bait coimmunoprecipitation, epithelial cell, cervical cancer cell line, PMID 19417104
SMG1 interacts with TELO2 (physical association). anti tag coimmunoprecipitation, epithelial cell, cervical cancer cell line, PMID 18160036; affinity chromatography technology, PMID 20427287; affinity chromatography technology, PMID 18160036